A KEGG ortholog group

[Functional classification]
KEGG Orthology (KO) > Brite Hierarchies > Protein families: signaling and cellular processes > Transporters
Transporters > ABC transporters, prokaryotic type > Phosphate and amino acid transporters > Putative polar amino acid transporter

This ortholog is polar amino acid transport system substrate-binding protein.
KEGG ortholog K02030
Symbol: ABC.PA.S

[Genes in model organisms]
Mycobacterium tuberculosis H37Rv: glnH
Pseudomonas aeruginosa PAO1: PA0451a, PA0777, PA1531, PA2204, PA2902, PA3959, PA4027, PA4049, PA4195, PA5076, PA5137, PA5138, PA5139, PA5270
Synechocystis sp. PCC 6803: sll0064, sll0174, sll0224, sll1762, slr0341, slr1257

[Cross-references]
COG: COG0834
TC: 3.A.1.3
